# PdxW - Burkholderia

Organism: Burkholderia
Source: RegPrecise 3
Regulator type: Transcription factor
Genomes: Burkholderia mallei ATCC 23344 (1 genes); Burkholderia xenovorans LB400 (2 genes); Burkholderia vietnamiensis G4 (1 genes); Burkholderia pseudomallei K96243 (1 genes); Burkholderia cepacia AMMD (2 genes); Burkholderia phymatum STM815 (2 genes); Burkholderia sp. 383 (2 genes); Burkholderia glumae BGR1 (1 genes)
Most common sites: CGTGGCTCCAA-(13)-CATGGATCTAT-(2)-ATGGTGCCACA, CATGGTGCCAC-(13)-TCGAGCTCTTC-(2)-AACGAACATGC, CGTGGCACCAT-(13)-TCTGGCGCTTC-(2)-ATGGTACCTCG, GCTGGATCTAT-(13)-GGTGGATCTTT-(2)-AACATACCACG, TGTGGCTCCAG-(13)-GGTGGAGCTAA-(2)-ATGGCGCGACA, CGTGGCACCAT-(13)-TCTGGCGCTTT-(2)-ATGGTACCTCG

Regulated gene orthologs, most conserved first:
- PF00583 (GCN5-related N-acetyltransferase): 6 of 8 genomes (Bxe_B0245, Bcep1808_5060, Bamb_3951, Bphy_4081, Bcep18194_B1329, bglu_2g15330)
- pdxO (Pyridoxamine 5'-phosphate oxidase-related, FMN-binding): 2 of 8 genomes (BMAA1397, BPSS0727)

Biological process: Pyridoxine/pyridoxal homeostasis
Effector: Pyridoxal-5-phosphate
Regulator family: GntR/MocR
